L-lysine degradation via saccharopine pathway in Pseudomonas putida (Arthrobacter siderocapsulatus)

Class: Amino-acid degradation

Sub-pathway: glutaryl-CoA from L-lysine
Step 6 of 6: Dihydrolipoyllysine-residue succinyltransferase component of 2-oxoglutarate dehydrogenase complex, gene sucB, UniProt P31051, EC 2.3.1.61
  N(6)-[(R)-dihydrolipoyl]-L-lysyl-[protein] + succinyl-CoA = N(6)-[(R)-S(8)-succinyldihydrolipoyl]-L-lysyl-[protein] + CoA [RHEA:15213]
  Cofactors: (R)-lipoate
  Function: E2 component of the 2-oxoglutarate dehydrogenase (OGDH) complex which catalyzes the second step in the conversion of 2-oxoglutarate to succinyl-CoA and CO(2).
